The Holin LLH (Holin LLH) Family (TC 1.E.26)
============================================

Transporter Classification Database family. Class 1: Channels/Pores; subclass 1.E: Holins. Superfamily: LLH Holin VI Superfamily. 43 transport systems.

1.E.26.1.1  Holin (105 aas)
  Example: Holin of Clostridium phytofermentans [Firmicutes]
  Protein: A9KP40 - Phage holin, LL-H family - Clostridium phytofermentans (strain ATCC 700394 / DSM 18823 / ISDg) - 1 TMS

1.E.26.1.2  SE-1 phage holin of 123 aas and 1-3 TMSs (Yuan et al. 2016).
  Example: Holiin of SE-1 phage infecting Erysipelothrix rhusiopathiae [Firmicutes]
  Protein: F5WSF1 - Phage holin - Erysipelothrix rhusiopathiae (strain Fujisawa) - 1 TMS

1.E.26.1.3  Phage holin of the LL0H family (110 aas)
  Example: Holin of Streptococcus pneumoniae [Firmicutes]
  Protein: J1UM46 - Phage holin, LL-H family - Streptococcus pneumoniae GA62331 - 1 TMS

1.E.26.1.4  Putative holin of 1112 aas and 1 TMS
  Example: Putative holin of Caldicellulosiruptor owensensis [Firmicutes]
  Protein: E4Q639 - Phage holin, LL-H family - Caldicellulosiruptor owensensis (strain ATCC 700167 / DSM 13100 / OL) - 1 TMS

1.E.26.1.5  Putative holin of 109 aas and 2 TMSs
  Example: Putative holin of Marinitoga piezophila [Thermotogae]
  Protein: H2J4D8 - Phage holin protein (Holin_LLH) - Marinitoga piezophila (strain DSM 14283 / JCM 11233 / KA3) - 2 TMS

1.E.26.1.6  Holin of S. mutans phage M102 (van der Ploeg 2007).
  Example: Holin of phage M102 [Firmicute viruses]
  Protein: A7DYC4 - Putative holin - Streptococcus phage M102 - 1 TMS

1.E.26.1.7  Putative holin of 109 aas and 1 TMS.
  Example: Putative holin of Caldicellulosiruptor hydrothermalis [Firmicutes]
  Protein: E4QE33 - Phage holin, LL-H family - Caldicellulosiruptor hydrothermalis (strain DSM 18901 / VKM B-2411 / 108) - 1 TMS

1.E.26.1.8  Holin_LLH superfamily member
  Example: holin of Desulfotomaculum gibsoniae [Firmicutes]
  Protein: R4KML0 - Phage holin protein (Holin_LLH) - Desulfotomaculum gibsoniae DSM 7213 - 1 TMS

1.E.26.1.9  Putative holin of 112 aas, Gp072
  Example: Gp072 of Lactococcus phage KSY1 [Firmicute virus]
  Protein: A6MAD7 - Gp072 - Lactococcus phage KSY1 - 1 TMS

1.E.26.1.10  Putative holin of 186 aas
  Example: Putative holin of Paenibacillus polymyxa [Firmicutes]
  Protein: G0VYY4 - Uncharacterized protein - Paenibacillus polymyxa M1 - 1 TMS

1.E.26.1.11  Uncharacterized protein of 172 aas
  Example: UP of Lactobacillus brevis [Firmicutes]
  Protein: Q03RG7 - Uncharacterized protein - Lactobacillus brevis (strain ATCC 367 / JCM 1170) - 1 TMS

1.E.26.1.12  Putative holin of 109 aas and 1 TMS
  Example: Putative holin of Nitrolancea hollandica [Chloroflexi]
  Protein: I4EL39 - Uncharacterized protein - Nitrolancea hollandica Lb - 1 TMS

1.E.26.1.13  Putative holin of 113 aas and 1 TMS
  Example: Putative holin of Paenibacillus polymyxa [Firmicutes]
  Protein: V5X3H3 - Uncharacterized protein - Paenibacillus polymyxa CR1 - 1 TMS

1.E.26.1.14  Holin of 111 aas and 1 N-terminal TMS.
  Example: Holin of Bacillus phage vB_BcoS-136 [Viruses, Heunggongvirae, Uroviricota]
  Protein: YP_010681517.1 - holin - Bacillus phage vB_BcoS-136 - 1 TMS

1.E.26.1.15  
  Substrates: protein polypeptide chain
  Protein: AYP68609.1

1.E.26.2.1  Holin of Lactobacillus phage LF1
  Example: Holin of Lactobacillus phage LF1 [Firmicute viruses]
  Protein: E9LUK2 - Holin - Lactobacillus phage LF1 - 1 TMS

1.E.26.2.2  Holin P163 (Gindreau and Lonvaud-Funel 1999).
  Example: Holin P163 of Leuconostoc phage 10MC [Firmicute viruses]
  Protein: Q9ZXB3 - P163 - Leuconostoc phage 10MC - 1 TMS

1.E.26.2.3  Putative holin of 117 aas
  Example: Putative holin of Lactobacillus phage JCL1032 [Firmicute virus]
  Protein: F8J1D3 - Putative holin - Lactobacillus phage JCL1032 - 1 TMS

1.E.26.2.4  Uncharacterized protein of 140 aa
  Example: UP of Lactobacillus acidophilus [Firmicutes]
  Protein: F0TFC1 - Uncharacterized protein - Lactobacillus acidophilus (strain 30SC) - 1 TMS

1.E.26.2.5  Holin, Hyb50 of 254 aas. This holin causes lysis by itself, but with the lytic enzyme, Lyb50, lysis occurs more rapidly (Wang et al. 2008). Smaller amounts of Lyb50 can reach the periplasm without the holin (Guo et al. 2015).
  Example: Holin of Lactobacillus phage phiPYB5 [Lactobacillus virus]
  Protein: A6N8M1 - Holin - Lactobacillus phage phiPYB5 - 1 TMS

1.E.26.3.1  Holin of the LL-H family (105 aas)
  Example: Holin LL-H of Peptoniphilus harei [Firmicutes]
  Protein: E4L179 - Phage holin, LL-H family - Peptoniphilus harei ACS-146-V-Sch2b - 1 TMS

1.E.26.3.2  Uncharacterized protein of 126 aas and 1 TMS
  Example: UP of Clostridium acetobutylicum [Firmicutes]
  Protein: Q97MX5 - Uncharacterized protein - Clostridium acetobutylicum (strain ATCC 824 / DSM 792 / JCM 1419 / LMG 5710 / VKM B-1787) - 1 TMS

1.E.26.3.3  Phage-like holin of 127 aas and 1 N-terminal TMS.
  Example: Holin of Peptoniphilus indolicus [Bacteria, Bacillota]
  Substrates: protein
  Protein: G4D5E5 - Phage holin - Peptoniphilus indolicus ATCC 29427 - 1 TMS

1.E.26.3.4  Phage holin, LL-H family of 123 aas and 1 TMS.
  Example: Holin of Clostridium pasteurianum BC1 [Bacteria, Bacillota]
  Protein: R4K705 - Phage holin, LL-H family - Clostridium pasteurianum BC1 - 1 TMS

1.E.26.4.1  Putative holin of 153 aas and 1 TM
  Example: Holin of Lactococcus lactis [Firmicutes]
  Protein: A2RMW4 - Bacteriophage holin - Lactococcus lactis subsp. cremoris (strain MG1363) - 1 TMS

1.E.26.5.1  Putative holin of 118 aas and 1 TMS
  Example: Putative holin of Thermus phage P74-26 [Thermus]
  Protein: A7XXE5 - Holin - Thermus phage P23-45

1.E.26.6.1  Uncharacterized protein of 145 aas and 1 TMS
  Example: UP of Clostridium kluyveri [Firmicutes]
  Protein: A5N5Q9 - Uncharacterized protein - Clostridium kluyveri (strain ATCC 8527 / DSM 555 / NCIMB 10680) - 1 TMS

1.E.26.6.2  Putative holin of 166 aas
  Example: Putative porin of Desulfosporosinus meridiei [Firmicutes]
  Protein: J7J5N2 - Uncharacterized protein - Desulfosporosinus meridiei (strain ATCC BAA-275 / DSM 13257 / NCIMB 13706 / S10) - 1 TMS

1.E.26.6.3  Uncharaccterized protein of 177 aas
  Example: UP of Thermoanaerobacterium saccharolyticum [Firmicutes]
  Protein: I3VY12 - Uncharacterized protein - Thermoanaerobacterium saccharolyticum (strain DSM 8691 / JW/SL-YS485) - 1 TMS

1.E.26.7.1  Uncharacterized protein of 96 aas
  Example: UP of Clostridium acidurici [Firmicutes]
  Protein: K0AZ30 - Uncharacterized protein - Clostridium acidurici (strain ATCC 7906 / DSM 604 / KCTC 5404 / 9a) - 1 TMS

1.E.26.7.2  Putative holin of 162 aas and 1 or 2 TMSs
  Example: Putative holin of Fusobacterium varium [Fusobacteria]
  Protein: C6JJ29 - Putative phage holin, LL-H family - Fusobacterium varium ATCC 27725 - 1 TMS

1.E.26.7.3  Putative holin of 162 aas and 1 or 2 TMSs
  Example: Putative holin of Fusobacterium ulcerans [Fusobacteria]
  Protein: H1PVU7 - Uncharacterized protein - Fusobacterium ulcerans 12-1B - 2 TMS

1.E.26.7.4  Putative holin of 167 aas and 1 or 2 TMSs
  Example: Putative holin of Sebaldella termitidis [Fusobacteria]
  Protein: D1AG92 - Uncharacterized protein - Sebaldella termitidis (strain ATCC 33386 / NCTC 11300) - 2 TMS

1.E.26.7.5  Putative holin of 134 aas and 1 TMS
  Example: Putative holin of Faecalibacterium prausnitzii [Firmicutes]
  Protein: D4K5H8 - Putative uncharacterized protein - Faecalibacterium prausnitzii SL3/3 - 1 TMS

1.E.26.8.1  Uncharacterized protein of 172 aas
  Example: UP of Clostridium pasteurianum [Firmicutes]
  Protein: R4KCA2 - Uncharacterized protein - Clostridium pasteurianum BC1 - 1 TMS

1.E.26.8.2  Phage holin of 161 aas and 1 TMS.
  Example: Holin of Clostridium phage phiSM101 [Viruses, Heunggongvirae, Uroviricota]
  Protein: Q0SPG5 - Phage protein - Clostridium phage phiSM101 - 1 TMS

1.E.26.8.3  Holin of 139 aas and 1 TMSs.
  Example: Holin of Clostridium kluyveri [Bacteria, Bacillota]
  Protein: A5N286 - Phage-related protein - Clostridium kluyveri (strain ATCC 8527 / DSM 555 / NCIMB 10680) - 1 TMS

1.E.26.9.1  Holin of 114 aas
  Example: Holin of Lactobacillus johnsonii [Firmicutes]
  Protein: D0R3Q7 - Holin - Lactobacillus johnsonii (strain FI9785) - 1 TMS

1.E.26.9.2  Phage holin of 118 aas with one of two TMSs, one N-terminal and the other (of lesser hydrophobicity) at residue 45.
  Example: Phage holin of Lactobacillus sp. [Bacteria, Bacillota]
  Protein: MDE6547055.1 - MAG: phage holin - Lactobacillus sp. - 1 TMS

1.E.26.10.1  Uncharacterized protein of 107 aas
  Example: UP of Acholeplasma laidlawii [Tenericutes]
  Protein: ACL_RS03140 (A9NFW6) - Hypothetical membrane-anchored protein - Acholeplasma laidlawii (strain PG-8A) - 1 TMS

1.E.26.11.1  Putative holin of 140 aas and 1 or 2 TMSs
  Example: Putative holin of Meiothermus ruber [Thermus]
  Protein: D3PKI0 - Uncharacterized protein - Meiothermus ruber (strain ATCC 35948 / DSM 1279 / VKM B-1258 / 21) - 1 TMS

1.E.26.11.2  Putative holin of 140 aas and 1 TMS
  Example: Putative holin of Thermus sp. RL [Thermus]
  Protein: H7GE27 - Uncharacterized protein - Thermus sp. RL - 1 TMS

1.E.26.11.3  Holin of Thermus phage P23-77 of 140 aas and 1 TMS
  Example: Holin of Thermus phage P23-77 [Thermus]
  Protein: C8CHM2 - Putative uncharacterized protein - Thermus phage P23-77 - 1 TMS